sulfite oxidation III

Source: MetaCyc pathway diagram

Identifier: PWY-5278

Processes:
1. ATP + sulfate + H+ <=> APS + diphosphate
   catalysed by: APS3; sulfate adenylyltransferase (CysD, CysN); APS4; assimilatory sulfate adenylyltransferase (CysN, CysD); sulfate adenylyltransferase (CysN, CysD); Sat; ATP sulfurylase [chloroplast]; sulfate adenylyltransferase; Met3 (needs or is activated by Mg2+) (inhibited by APS, hydrogen sulfide, AMP); 3'-phosphoadenosine 5'-phosphosulfate synthase 2; 3'-phosphoadenosine 5'-phosphosulfate synthase 1
2. APS + A(H2) <=> A + sulfite + 2 H+ + AMP
   catalysed by: adenylylsulfate reductase; adenylylsulfate reductase (adenylylsulfate reductase β subunit, adenylylsulfate reductase α subunit); adenylylsulfate reductase (adenylylsulfate reductase β subunit, adenylylsulfate reductase α subunit, adenylylsulfate reductase α subunit); adenylylsulfate reductase (AprB, AprA); dissimilatory adenylyl-sulfate reductase (AprA, AprB, AprM); APS reductase (AprA, AprB)
